Reactions recorded in HMDB (Homo sapiens)

1-(4,5-dihydroxy-7-methoxy-2,2-dimethyl-3,4-dihydro-2H-1-benzopyran-6-yl)-3-phenylprop-2-en-1-one = 3,4,5-trihydroxy-6-({4-hydroxy-7-methoxy-2,2-dimethyl-6-[(2E)-3-phenylprop-2-enoyl]-3,4-dihydro-2H-1-benzopyran-5-yl}oxy)oxane-2-carboxylic acid
1-(4,5-dihydroxy-7-methoxy-2,2-dimethyl-3,4-dihydro-2H-1-benzopyran-6-yl)-3-phenylpropan-1-one = 3,4,5-trihydroxy-6-{[4-hydroxy-7-methoxy-2,2-dimethyl-6-(3-phenylpropanoyl)-3,4-dihydro-2H-1-benzopyran-5-yl]oxy}oxane-2-carboxylic acid
4-[3-(5-methoxy-2,2-dimethyl-2H-chromen-6-yl)oxirane-2-carbonyl]phenol = 2-amino-4-({1-[(carboxymethyl)-C-hydroxycarbonimidoyl]-2-{[1-hydroxy-3-(4-hydroxyphenyl)-1-(5-methoxy-2,2-dimethyl-2H-chromen-6-yl)-3-oxopropan-2-yl]sulfanyl}ethyl}-C-hydroxycarbonimidoyl)butanoic acid
4-[3-(5-methoxy-2,2-dimethyl-2H-chromen-6-yl)oxirane-2-carbonyl]phenol = 2-amino-4-({1-[(carboxymethyl)-C-hydroxycarbonimidoyl]-2-{[2-hydroxy-3-(4-hydroxyphenyl)-1-(5-methoxy-2,2-dimethyl-2H-chromen-6-yl)-3-oxopropyl]sulfanyl}ethyl}-C-hydroxycarbonimidoyl)butanoic acid
1-(4-hydroxyphenyl)-3-{11-methoxy-5,5-dimethyl-3,6-dioxatricyclo[5.4.0.0²,⁴]undeca-1(7),8,10-trien-10-yl}prop-2-en-1-one = 3,4,5-trihydroxy-6-[4-(3-{11-methoxy-5,5-dimethyl-3,6-dioxatricyclo[5.4.0.0²,⁴]undeca-1(7),8,10-trien-10-yl}prop-2-enoyl)phenoxy]oxane-2-carboxylic acid
1-(4-hydroxyphenyl)-3-{11-methoxy-5,5-dimethyl-3,6-dioxatricyclo[5.4.0.0²,⁴]undeca-1(7),8,10-trien-10-yl}prop-2-en-1-one = 2-amino-4-({1-[(carboxymethyl)-C-hydroxycarbonimidoyl]-2-({4-hydroxy-6-[3-(4-hydroxyphenyl)-3-oxoprop-1-en-1-yl]-5-methoxy-2,2-dimethyl-3,4-dihydro-2H-1-benzopyran-3-yl}sulfanyl)ethyl}-C-hydroxycarbonimidoyl)butanoic acid
1-(4-hydroxyphenyl)-3-{11-methoxy-5,5-dimethyl-3,6-dioxatricyclo[5.4.0.0²,⁴]undeca-1(7),8,10-trien-10-yl}prop-2-en-1-one = 2-amino-4-({1-[(carboxymethyl)-C-hydroxycarbonimidoyl]-2-({3-hydroxy-6-[3-(4-hydroxyphenyl)-3-oxoprop-1-en-1-yl]-5-methoxy-2,2-dimethyl-3,4-dihydro-2H-1-benzopyran-4-yl}sulfanyl)ethyl}-C-hydroxycarbonimidoyl)butanoic acid
1-(4-hydroxyphenyl)-3-{11-methoxy-5,5-dimethyl-3,6-dioxatricyclo[5.4.0.0²,⁴]undeca-1(7),8,10-trien-10-yl}prop-2-en-1-one = [4-(3-{11-methoxy-5,5-dimethyl-3,6-dioxatricyclo[5.4.0.0²,⁴]undeca-1(7),8,10-trien-10-yl}prop-2-enoyl)phenyl]oxidanesulfonic acid
1-(4-hydroxyphenyl)-3-{11-methoxy-5,5-dimethyl-3,6-dioxatricyclo[5.4.0.0²,⁴]undeca-1(7),8,10-trien-10-yl}propan-1-one = 3,4,5-trihydroxy-6-[4-(3-{11-methoxy-5,5-dimethyl-3,6-dioxatricyclo[5.4.0.0²,⁴]undeca-1(7),8,10-trien-10-yl}propanoyl)phenoxy]oxane-2-carboxylic acid
1-(4-hydroxyphenyl)-3-{11-methoxy-5,5-dimethyl-3,6-dioxatricyclo[5.4.0.0²,⁴]undeca-1(7),8,10-trien-10-yl}propan-1-one = 2-amino-4-({1-[(carboxymethyl)-C-hydroxycarbonimidoyl]-2-({4-hydroxy-6-[3-(4-hydroxyphenyl)-3-oxopropyl]-5-methoxy-2,2-dimethyl-3,4-dihydro-2H-1-benzopyran-3-yl}sulfanyl)ethyl}-C-hydroxycarbonimidoyl)butanoic acid
1-(4-hydroxyphenyl)-3-{11-methoxy-5,5-dimethyl-3,6-dioxatricyclo[5.4.0.0²,⁴]undeca-1(7),8,10-trien-10-yl}propan-1-one = 2-amino-4-({1-[(carboxymethyl)-C-hydroxycarbonimidoyl]-2-({3-hydroxy-6-[3-(4-hydroxyphenyl)-3-oxopropyl]-5-methoxy-2,2-dimethyl-3,4-dihydro-2H-1-benzopyran-4-yl}sulfanyl)ethyl}-C-hydroxycarbonimidoyl)butanoic acid
1-(4-hydroxyphenyl)-3-{11-methoxy-5,5-dimethyl-3,6-dioxatricyclo[5.4.0.0²,⁴]undeca-1(7),8,10-trien-10-yl}propan-1-one = [4-(3-{11-methoxy-5,5-dimethyl-3,6-dioxatricyclo[5.4.0.0²,⁴]undeca-1(7),8,10-trien-10-yl}propanoyl)phenyl]oxidanesulfonic acid
Epicatechin-(4beta->6)-epicatechin-(2beta->7,4beta->8)-epicatechin = (5-{4-[5,13-bis(3,4-dihydroxyphenyl)-6,9,17,19,21-pentahydroxy-4,12,14-trioxapentacyclo[11.7.1.0²,¹¹.0³,⁸.0¹⁵,²⁰]henicosa-2(11),3(8),9,15(20),16,18-hexaen-18-yl]-3,5,7-trihydroxy-3,4-dihydro-2H-1-benzopyran-2-yl}-2-hydroxyphenyl)oxidanesulfonic acid
Epicatechin-(4beta->6)-epicatechin-(2beta->7,4beta->8)-epicatechin = {4-[5,13-bis(3,4-dihydroxyphenyl)-6,9,17,19,21-pentahydroxy-4,12,14-trioxapentacyclo[11.7.1.0²,¹¹.0³,⁸.0¹⁵,²⁰]henicosa-2(11),3(8),9,15(20),16,18-hexaen-18-yl]-2-(3,4-dihydroxyphenyl)-5,7-dihydroxy-3,4-dihydro-2H-1-benzopyran-3-yl}oxidanesulfonic acid
Epicatechin-(4beta->6)-epicatechin-(2beta->7,4beta->8)-epicatechin = [5,13-bis(3,4-dihydroxyphenyl)-18-[2-(3,4-dihydroxyphenyl)-3,5,7-trihydroxy-3,4-dihydro-2H-1-benzopyran-4-yl]-6,9,17,19-tetrahydroxy-4,12,14-trioxapentacyclo[11.7.1.0²,¹¹.0³,⁸.0¹⁵,²⁰]henicosa-2(11),3(8),9,15(20),16,18-hexaen-21-yl]oxidanesulfonic acid
Epicatechin-(4beta->6)-epicatechin-(2beta->7,4beta->8)-epicatechin = [5,13-bis(3,4-dihydroxyphenyl)-18-[2-(3,4-dihydroxyphenyl)-3,5,7-trihydroxy-3,4-dihydro-2H-1-benzopyran-4-yl]-9,17,19,21-tetrahydroxy-4,12,14-trioxapentacyclo[11.7.1.0²,¹¹.0³,⁸.0¹⁵,²⁰]henicosa-2(11),3(8),9,15(20),16,18-hexaen-6-yl]oxidanesulfonic acid
Epicatechin-(4beta->6)-epicatechin-(2beta->7,4beta->8)-epicatechin = 5-(3,4-dihydroxyphenyl)-18-[2-(3,4-dihydroxyphenyl)-3,5,7-trihydroxy-3,4-dihydro-2H-1-benzopyran-4-yl]-13-(4-hydroxy-3-methoxyphenyl)-4,12,14-trioxapentacyclo[11.7.1.0²,¹¹.0³,⁸.0¹⁵,²⁰]henicosa-2(11),3(8),9,15(20),16,18-hexaene-6,9,17,19,21-pentol
Epicatechin-(4beta->6)-epicatechin-(2beta->7,4beta->8)-epicatechin = 5,13-bis(3,4-dihydroxyphenyl)-18-[3,5,7-trihydroxy-2-(4-hydroxy-3-methoxyphenyl)-3,4-dihydro-2H-1-benzopyran-4-yl]-4,12,14-trioxapentacyclo[11.7.1.0²,¹¹.0³,⁸.0¹⁵,²⁰]henicosa-2(11),3(8),9,15(20),16,18-hexaene-6,9,17,19,21-pentol
Epicatechin-(4beta->6)-epicatechin-(2beta->7,4beta->8)-epicatechin = 13-(3,4-dihydroxyphenyl)-18-[2-(3,4-dihydroxyphenyl)-3,5,7-trihydroxy-3,4-dihydro-2H-1-benzopyran-4-yl]-5-(4-hydroxy-3-methoxyphenyl)-4,12,14-trioxapentacyclo[11.7.1.0²,¹¹.0³,⁸.0¹⁵,²⁰]henicosa-2(11),3(8),9,15(20),16,18-hexaene-6,9,17,19,21-pentol
5-(3,4-dihydroxyphenyl)-18-[2-(3,4-dihydroxyphenyl)-3,5,7-trihydroxy-3,4-dihydro-2H-1-benzopyran-4-yl]-13-(3-hydroxyphenyl)-4,12,14-trioxapentacyclo[11.7.1.0²,¹¹.0³,⁸.0¹⁵,²⁰]henicosa-2(11),3(8),9,15(20),16,18-hexaene-6,9,17,19,21-pentol = 5-(3,4-dihydroxyphenyl)-13-(3-hydroxyphenyl)-18-[3,5,7-trihydroxy-2-(4-hydroxy-3-methoxyphenyl)-3,4-dihydro-2H-1-benzopyran-4-yl]-4,12,14-trioxapentacyclo[11.7.1.0²,¹¹.0³,⁸.0¹⁵,²⁰]henicosa-2(11),3(8),9,15(20),16,18-hexaene-6,9,17,19,21-pentol
5-(3,4-dihydroxyphenyl)-18-[2-(3,4-dihydroxyphenyl)-3,5,7-trihydroxy-3,4-dihydro-2H-1-benzopyran-4-yl]-13-(3-hydroxyphenyl)-4,12,14-trioxapentacyclo[11.7.1.0²,¹¹.0³,⁸.0¹⁵,²⁰]henicosa-2(11),3(8),9,15(20),16,18-hexaene-6,9,17,19,21-pentol = 18-[2-(3,4-dihydroxyphenyl)-3,5,7-trihydroxy-3,4-dihydro-2H-1-benzopyran-4-yl]-5-(4-hydroxy-3-methoxyphenyl)-13-(3-hydroxyphenyl)-4,12,14-trioxapentacyclo[11.7.1.0²,¹¹.0³,⁸.0¹⁵,²⁰]henicosa-2(11),3(8),9,15(20),16,18-hexaene-6,9,17,19,21-pentol
5,13-bis(3,4-dihydroxyphenyl)-18-[3,5,7-trihydroxy-2-(3-hydroxyphenyl)-3,4-dihydro-2H-1-benzopyran-4-yl]-4,12,14-trioxapentacyclo[11.7.1.0²,¹¹.0³,⁸.0¹⁵,²⁰]henicosa-2(11),3(8),9,15(20),16,18-hexaene-6,9,17,19,21-pentol = (3-{4-[5,13-bis(3,4-dihydroxyphenyl)-6,9,17,19,21-pentahydroxy-4,12,14-trioxapentacyclo[11.7.1.0²,¹¹.0³,⁸.0¹⁵,²⁰]henicosa-2(11),3(8),9,15(20),16,18-hexaen-18-yl]-3,5,7-trihydroxy-3,4-dihydro-2H-1-benzopyran-2-yl}phenyl)oxidanesulfonic acid
5,13-bis(3,4-dihydroxyphenyl)-18-[3,5,7-trihydroxy-2-(3-hydroxyphenyl)-3,4-dihydro-2H-1-benzopyran-4-yl]-4,12,14-trioxapentacyclo[11.7.1.0²,¹¹.0³,⁸.0¹⁵,²⁰]henicosa-2(11),3(8),9,15(20),16,18-hexaene-6,9,17,19,21-pentol = {4-[5,13-bis(3,4-dihydroxyphenyl)-6,9,17,19,21-pentahydroxy-4,12,14-trioxapentacyclo[11.7.1.0²,¹¹.0³,⁸.0¹⁵,²⁰]henicosa-2(11),3(8),9,15(20),16,18-hexaen-18-yl]-5,7-dihydroxy-2-(3-hydroxyphenyl)-3,4-dihydro-2H-1-benzopyran-3-yl}oxidanesulfonic acid
5,13-bis(3,4-dihydroxyphenyl)-18-[3,5,7-trihydroxy-2-(3-hydroxyphenyl)-3,4-dihydro-2H-1-benzopyran-4-yl]-4,12,14-trioxapentacyclo[11.7.1.0²,¹¹.0³,⁸.0¹⁵,²⁰]henicosa-2(11),3(8),9,15(20),16,18-hexaene-6,9,17,19,21-pentol = [5,13-bis(3,4-dihydroxyphenyl)-6,9,17,19-tetrahydroxy-18-[3,5,7-trihydroxy-2-(3-hydroxyphenyl)-3,4-dihydro-2H-1-benzopyran-4-yl]-4,12,14-trioxapentacyclo[11.7.1.0²,¹¹.0³,⁸.0¹⁵,²⁰]henicosa-2(11),3(8),9,15(20),16,18-hexaen-21-yl]oxidanesulfonic acid
5,13-bis(3,4-dihydroxyphenyl)-18-[3,5,7-trihydroxy-2-(3-hydroxyphenyl)-3,4-dihydro-2H-1-benzopyran-4-yl]-4,12,14-trioxapentacyclo[11.7.1.0²,¹¹.0³,⁸.0¹⁵,²⁰]henicosa-2(11),3(8),9,15(20),16,18-hexaene-6,9,17,19,21-pentol = [5,13-bis(3,4-dihydroxyphenyl)-9,17,19,21-tetrahydroxy-18-[3,5,7-trihydroxy-2-(3-hydroxyphenyl)-3,4-dihydro-2H-1-benzopyran-4-yl]-4,12,14-trioxapentacyclo[11.7.1.0²,¹¹.0³,⁸.0¹⁵,²⁰]henicosa-2(11),3(8),9,15(20),16,18-hexaen-6-yl]oxidanesulfonic acid
5,13-bis(3,4-dihydroxyphenyl)-18-[3,5,7-trihydroxy-2-(3-hydroxyphenyl)-3,4-dihydro-2H-1-benzopyran-4-yl]-4,12,14-trioxapentacyclo[11.7.1.0²,¹¹.0³,⁸.0¹⁵,²⁰]henicosa-2(11),3(8),9,15(20),16,18-hexaene-6,9,17,19,21-pentol = 5-(3,4-dihydroxyphenyl)-13-(4-hydroxy-3-methoxyphenyl)-18-[3,5,7-trihydroxy-2-(3-hydroxyphenyl)-3,4-dihydro-2H-1-benzopyran-4-yl]-4,12,14-trioxapentacyclo[11.7.1.0²,¹¹.0³,⁸.0¹⁵,²⁰]henicosa-2(11),3(8),9,15(20),16,18-hexaene-6,9,17,19,21-pentol
5,13-bis(3,4-dihydroxyphenyl)-18-[3,5,7-trihydroxy-2-(3-hydroxyphenyl)-3,4-dihydro-2H-1-benzopyran-4-yl]-4,12,14-trioxapentacyclo[11.7.1.0²,¹¹.0³,⁸.0¹⁵,²⁰]henicosa-2(11),3(8),9,15(20),16,18-hexaene-6,9,17,19,21-pentol = 13-(3,4-dihydroxyphenyl)-5-(4-hydroxy-3-methoxyphenyl)-18-[3,5,7-trihydroxy-2-(3-hydroxyphenyl)-3,4-dihydro-2H-1-benzopyran-4-yl]-4,12,14-trioxapentacyclo[11.7.1.0²,¹¹.0³,⁸.0¹⁵,²⁰]henicosa-2(11),3(8),9,15(20),16,18-hexaene-6,9,17,19,21-pentol
13-(3,4-dihydroxyphenyl)-18-[2-(3,4-dihydroxyphenyl)-3,5,7-trihydroxy-3,4-dihydro-2H-1-benzopyran-4-yl]-5-(3-hydroxyphenyl)-4,12,14-trioxapentacyclo[11.7.1.0²,¹¹.0³,⁸.0¹⁵,²⁰]henicosa-2(11),3(8),9,15(20),16,18-hexaene-6,9,17,19,21-pentol = 18-[2-(3,4-dihydroxyphenyl)-3,5,7-trihydroxy-3,4-dihydro-2H-1-benzopyran-4-yl]-13-(4-hydroxy-3-methoxyphenyl)-5-(3-hydroxyphenyl)-4,12,14-trioxapentacyclo[11.7.1.0²,¹¹.0³,⁸.0¹⁵,²⁰]henicosa-2(11),3(8),9,15(20),16,18-hexaene-6,9,17,19,21-pentol
13-(3,4-dihydroxyphenyl)-18-[2-(3,4-dihydroxyphenyl)-3,5,7-trihydroxy-3,4-dihydro-2H-1-benzopyran-4-yl]-5-(3-hydroxyphenyl)-4,12,14-trioxapentacyclo[11.7.1.0²,¹¹.0³,⁸.0¹⁵,²⁰]henicosa-2(11),3(8),9,15(20),16,18-hexaene-6,9,17,19,21-pentol = 13-(3,4-dihydroxyphenyl)-5-(3-hydroxyphenyl)-18-[3,5,7-trihydroxy-2-(4-hydroxy-3-methoxyphenyl)-3,4-dihydro-2H-1-benzopyran-4-yl]-4,12,14-trioxapentacyclo[11.7.1.0²,¹¹.0³,⁸.0¹⁵,²⁰]henicosa-2(11),3(8),9,15(20),16,18-hexaene-6,9,17,19,21-pentol
5-(3,4-dihydroxyphenyl)-13-(3-hydroxyphenyl)-18-[3,5,7-trihydroxy-2-(3-hydroxyphenyl)-3,4-dihydro-2H-1-benzopyran-4-yl]-4,12,14-trioxapentacyclo[11.7.1.0²,¹¹.0³,⁸.0¹⁵,²⁰]henicosa-2(11),3(8),9,15(20),16,18-hexaene-6,9,17,19,21-pentol = {3-[5-(3,4-dihydroxyphenyl)-6,9,17,19,21-pentahydroxy-18-[3,5,7-trihydroxy-2-(3-hydroxyphenyl)-3,4-dihydro-2H-1-benzopyran-4-yl]-4,12,14-trioxapentacyclo[11.7.1.0²,¹¹.0³,⁸.0¹⁵,²⁰]henicosa-2(11),3(8),9,15(20),16,18-hexaen-13-yl]phenyl}oxidanesulfonic acid
5-(3,4-dihydroxyphenyl)-13-(3-hydroxyphenyl)-18-[3,5,7-trihydroxy-2-(3-hydroxyphenyl)-3,4-dihydro-2H-1-benzopyran-4-yl]-4,12,14-trioxapentacyclo[11.7.1.0²,¹¹.0³,⁸.0¹⁵,²⁰]henicosa-2(11),3(8),9,15(20),16,18-hexaene-6,9,17,19,21-pentol = (3-{4-[5-(3,4-dihydroxyphenyl)-6,9,17,19,21-pentahydroxy-13-(3-hydroxyphenyl)-4,12,14-trioxapentacyclo[11.7.1.0²,¹¹.0³,⁸.0¹⁵,²⁰]henicosa-2(11),3(8),9,15(20),16,18-hexaen-18-yl]-3,5,7-trihydroxy-3,4-dihydro-2H-1-benzopyran-2-yl}phenyl)oxidanesulfonic acid
5-(3,4-dihydroxyphenyl)-13-(3-hydroxyphenyl)-18-[3,5,7-trihydroxy-2-(3-hydroxyphenyl)-3,4-dihydro-2H-1-benzopyran-4-yl]-4,12,14-trioxapentacyclo[11.7.1.0²,¹¹.0³,⁸.0¹⁵,²⁰]henicosa-2(11),3(8),9,15(20),16,18-hexaene-6,9,17,19,21-pentol = 5-(4-hydroxy-3-methoxyphenyl)-13-(3-hydroxyphenyl)-18-[3,5,7-trihydroxy-2-(3-hydroxyphenyl)-3,4-dihydro-2H-1-benzopyran-4-yl]-4,12,14-trioxapentacyclo[11.7.1.0²,¹¹.0³,⁸.0¹⁵,²⁰]henicosa-2(11),3(8),9,15(20),16,18-hexaene-6,9,17,19,21-pentol
18-[2-(3,4-dihydroxyphenyl)-3,5,7-trihydroxy-3,4-dihydro-2H-1-benzopyran-4-yl]-5,13-bis(3-hydroxyphenyl)-4,12,14-trioxapentacyclo[11.7.1.0²,¹¹.0³,⁸.0¹⁵,²⁰]henicosa-2(11),3(8),9,15(20),16,18-hexaene-6,9,17,19,21-pentol = (3-{18-[2-(3,4-dihydroxyphenyl)-3,5,7-trihydroxy-3,4-dihydro-2H-1-benzopyran-4-yl]-6,9,17,19,21-pentahydroxy-5-(3-hydroxyphenyl)-4,12,14-trioxapentacyclo[11.7.1.0²,¹¹.0³,⁸.0¹⁵,²⁰]henicosa-2(11),3(8),9,15(20),16,18-hexaen-13-yl}phenyl)oxidanesulfonic acid
18-[2-(3,4-dihydroxyphenyl)-3,5,7-trihydroxy-3,4-dihydro-2H-1-benzopyran-4-yl]-5,13-bis(3-hydroxyphenyl)-4,12,14-trioxapentacyclo[11.7.1.0²,¹¹.0³,⁸.0¹⁵,²⁰]henicosa-2(11),3(8),9,15(20),16,18-hexaene-6,9,17,19,21-pentol = (2-hydroxy-5-{3,5,7-trihydroxy-4-[6,9,17,19,21-pentahydroxy-5,13-bis(3-hydroxyphenyl)-4,12,14-trioxapentacyclo[11.7.1.0²,¹¹.0³,⁸.0¹⁵,²⁰]henicosa-2(11),3(8),9,15(20),16,18-hexaen-18-yl]-3,4-dihydro-2H-1-benzopyran-2-yl}phenyl)oxidanesulfonic acid
18-[2-(3,4-dihydroxyphenyl)-3,5,7-trihydroxy-3,4-dihydro-2H-1-benzopyran-4-yl]-5,13-bis(3-hydroxyphenyl)-4,12,14-trioxapentacyclo[11.7.1.0²,¹¹.0³,⁸.0¹⁵,²⁰]henicosa-2(11),3(8),9,15(20),16,18-hexaene-6,9,17,19,21-pentol = (3-{18-[2-(3,4-dihydroxyphenyl)-3,5,7-trihydroxy-3,4-dihydro-2H-1-benzopyran-4-yl]-6,9,17,19,21-pentahydroxy-13-(3-hydroxyphenyl)-4,12,14-trioxapentacyclo[11.7.1.0²,¹¹.0³,⁸.0¹⁵,²⁰]henicosa-2(11),3(8),9,15(20),16,18-hexaen-5-yl}phenyl)oxidanesulfonic acid
18-[2-(3,4-dihydroxyphenyl)-3,5,7-trihydroxy-3,4-dihydro-2H-1-benzopyran-4-yl]-5,13-bis(3-hydroxyphenyl)-4,12,14-trioxapentacyclo[11.7.1.0²,¹¹.0³,⁸.0¹⁵,²⁰]henicosa-2(11),3(8),9,15(20),16,18-hexaene-6,9,17,19,21-pentol = [2-(3,4-dihydroxyphenyl)-5,7-dihydroxy-4-[6,9,17,19,21-pentahydroxy-5,13-bis(3-hydroxyphenyl)-4,12,14-trioxapentacyclo[11.7.1.0²,¹¹.0³,⁸.0¹⁵,²⁰]henicosa-2(11),3(8),9,15(20),16,18-hexaen-18-yl]-3,4-dihydro-2H-1-benzopyran-3-yl]oxidanesulfonic acid
18-[2-(3,4-dihydroxyphenyl)-3,5,7-trihydroxy-3,4-dihydro-2H-1-benzopyran-4-yl]-5,13-bis(3-hydroxyphenyl)-4,12,14-trioxapentacyclo[11.7.1.0²,¹¹.0³,⁸.0¹⁵,²⁰]henicosa-2(11),3(8),9,15(20),16,18-hexaene-6,9,17,19,21-pentol = {18-[2-(3,4-dihydroxyphenyl)-3,5,7-trihydroxy-3,4-dihydro-2H-1-benzopyran-4-yl]-6,9,17,19-tetrahydroxy-5,13-bis(3-hydroxyphenyl)-4,12,14-trioxapentacyclo[11.7.1.0²,¹¹.0³,⁸.0¹⁵,²⁰]henicosa-2(11),3(8),9,15(20),16,18-hexaen-21-yl}oxidanesulfonic acid
18-[2-(3,4-dihydroxyphenyl)-3,5,7-trihydroxy-3,4-dihydro-2H-1-benzopyran-4-yl]-5,13-bis(3-hydroxyphenyl)-4,12,14-trioxapentacyclo[11.7.1.0²,¹¹.0³,⁸.0¹⁵,²⁰]henicosa-2(11),3(8),9,15(20),16,18-hexaene-6,9,17,19,21-pentol = {18-[2-(3,4-dihydroxyphenyl)-3,5,7-trihydroxy-3,4-dihydro-2H-1-benzopyran-4-yl]-9,17,19,21-tetrahydroxy-5,13-bis(3-hydroxyphenyl)-4,12,14-trioxapentacyclo[11.7.1.0²,¹¹.0³,⁸.0¹⁵,²⁰]henicosa-2(11),3(8),9,15(20),16,18-hexaen-6-yl}oxidanesulfonic acid
18-[2-(3,4-dihydroxyphenyl)-3,5,7-trihydroxy-3,4-dihydro-2H-1-benzopyran-4-yl]-5,13-bis(3-hydroxyphenyl)-4,12,14-trioxapentacyclo[11.7.1.0²,¹¹.0³,⁸.0¹⁵,²⁰]henicosa-2(11),3(8),9,15(20),16,18-hexaene-6,9,17,19,21-pentol = 5,13-bis(3-hydroxyphenyl)-18-[3,5,7-trihydroxy-2-(4-hydroxy-3-methoxyphenyl)-3,4-dihydro-2H-1-benzopyran-4-yl]-4,12,14-trioxapentacyclo[11.7.1.0²,¹¹.0³,⁸.0¹⁵,²⁰]henicosa-2(11),3(8),9,15(20),16,18-hexaene-6,9,17,19,21-pentol
13-(3,4-dihydroxyphenyl)-5-(3-hydroxyphenyl)-18-[3,5,7-trihydroxy-2-(3-hydroxyphenyl)-3,4-dihydro-2H-1-benzopyran-4-yl]-4,12,14-trioxapentacyclo[11.7.1.0²,¹¹.0³,⁸.0¹⁵,²⁰]henicosa-2(11),3(8),9,15(20),16,18-hexaene-6,9,17,19,21-pentol = (3-{4-[13-(3,4-dihydroxyphenyl)-6,9,17,19,21-pentahydroxy-5-(3-hydroxyphenyl)-4,12,14-trioxapentacyclo[11.7.1.0²,¹¹.0³,⁸.0¹⁵,²⁰]henicosa-2(11),3(8),9,15(20),16,18-hexaen-18-yl]-3,5,7-trihydroxy-3,4-dihydro-2H-1-benzopyran-2-yl}phenyl)oxidanesulfonic acid
13-(3,4-dihydroxyphenyl)-5-(3-hydroxyphenyl)-18-[3,5,7-trihydroxy-2-(3-hydroxyphenyl)-3,4-dihydro-2H-1-benzopyran-4-yl]-4,12,14-trioxapentacyclo[11.7.1.0²,¹¹.0³,⁸.0¹⁵,²⁰]henicosa-2(11),3(8),9,15(20),16,18-hexaene-6,9,17,19,21-pentol = {3-[13-(3,4-dihydroxyphenyl)-6,9,17,19,21-pentahydroxy-18-[3,5,7-trihydroxy-2-(3-hydroxyphenyl)-3,4-dihydro-2H-1-benzopyran-4-yl]-4,12,14-trioxapentacyclo[11.7.1.0²,¹¹.0³,⁸.0¹⁵,²⁰]henicosa-2(11),3(8),9,15(20),16,18-hexaen-5-yl]phenyl}oxidanesulfonic acid
13-(3,4-dihydroxyphenyl)-5-(3-hydroxyphenyl)-18-[3,5,7-trihydroxy-2-(3-hydroxyphenyl)-3,4-dihydro-2H-1-benzopyran-4-yl]-4,12,14-trioxapentacyclo[11.7.1.0²,¹¹.0³,⁸.0¹⁵,²⁰]henicosa-2(11),3(8),9,15(20),16,18-hexaene-6,9,17,19,21-pentol = 13-(4-hydroxy-3-methoxyphenyl)-5-(3-hydroxyphenyl)-18-[3,5,7-trihydroxy-2-(3-hydroxyphenyl)-3,4-dihydro-2H-1-benzopyran-4-yl]-4,12,14-trioxapentacyclo[11.7.1.0²,¹¹.0³,⁸.0¹⁵,²⁰]henicosa-2(11),3(8),9,15(20),16,18-hexaene-6,9,17,19,21-pentol
5,13-bis(3-hydroxyphenyl)-18-[3,5,7-trihydroxy-2-(3-hydroxyphenyl)-3,4-dihydro-2H-1-benzopyran-4-yl]-4,12,14-trioxapentacyclo[11.7.1.0²,¹¹.0³,⁸.0¹⁵,²⁰]henicosa-2(11),3(8),9,15(20),16,18-hexaene-6,9,17,19,21-pentol = {3-[6,9,17,19,21-pentahydroxy-5-(3-hydroxyphenyl)-18-[3,5,7-trihydroxy-2-(3-hydroxyphenyl)-3,4-dihydro-2H-1-benzopyran-4-yl]-4,12,14-trioxapentacyclo[11.7.1.0²,¹¹.0³,⁸.0¹⁵,²⁰]henicosa-2(11),3(8),9,15(20),16,18-hexaen-13-yl]phenyl}oxidanesulfonic acid
5,13-bis(3-hydroxyphenyl)-18-[3,5,7-trihydroxy-2-(3-hydroxyphenyl)-3,4-dihydro-2H-1-benzopyran-4-yl]-4,12,14-trioxapentacyclo[11.7.1.0²,¹¹.0³,⁸.0¹⁵,²⁰]henicosa-2(11),3(8),9,15(20),16,18-hexaene-6,9,17,19,21-pentol = (3-{3,5,7-trihydroxy-4-[6,9,17,19,21-pentahydroxy-5,13-bis(3-hydroxyphenyl)-4,12,14-trioxapentacyclo[11.7.1.0²,¹¹.0³,⁸.0¹⁵,²⁰]henicosa-2(11),3(8),9,15(20),16,18-hexaen-18-yl]-3,4-dihydro-2H-1-benzopyran-2-yl}phenyl)oxidanesulfonic acid
5,13-bis(3-hydroxyphenyl)-18-[3,5,7-trihydroxy-2-(3-hydroxyphenyl)-3,4-dihydro-2H-1-benzopyran-4-yl]-4,12,14-trioxapentacyclo[11.7.1.0²,¹¹.0³,⁸.0¹⁵,²⁰]henicosa-2(11),3(8),9,15(20),16,18-hexaene-6,9,17,19,21-pentol = {3-[6,9,17,19,21-pentahydroxy-13-(3-hydroxyphenyl)-18-[3,5,7-trihydroxy-2-(3-hydroxyphenyl)-3,4-dihydro-2H-1-benzopyran-4-yl]-4,12,14-trioxapentacyclo[11.7.1.0²,¹¹.0³,⁸.0¹⁵,²⁰]henicosa-2(11),3(8),9,15(20),16,18-hexaen-5-yl]phenyl}oxidanesulfonic acid
5,13-bis(3-hydroxyphenyl)-18-[3,5,7-trihydroxy-2-(3-hydroxyphenyl)-3,4-dihydro-2H-1-benzopyran-4-yl]-4,12,14-trioxapentacyclo[11.7.1.0²,¹¹.0³,⁸.0¹⁵,²⁰]henicosa-2(11),3(8),9,15(20),16,18-hexaene-6,9,17,19,21-pentol = [5,7-dihydroxy-2-(3-hydroxyphenyl)-4-[6,9,17,19,21-pentahydroxy-5,13-bis(3-hydroxyphenyl)-4,12,14-trioxapentacyclo[11.7.1.0²,¹¹.0³,⁸.0¹⁵,²⁰]henicosa-2(11),3(8),9,15(20),16,18-hexaen-18-yl]-3,4-dihydro-2H-1-benzopyran-3-yl]oxidanesulfonic acid
5,13-bis(3-hydroxyphenyl)-18-[3,5,7-trihydroxy-2-(3-hydroxyphenyl)-3,4-dihydro-2H-1-benzopyran-4-yl]-4,12,14-trioxapentacyclo[11.7.1.0²,¹¹.0³,⁸.0¹⁵,²⁰]henicosa-2(11),3(8),9,15(20),16,18-hexaene-6,9,17,19,21-pentol = [6,9,17,19-tetrahydroxy-5,13-bis(3-hydroxyphenyl)-18-[3,5,7-trihydroxy-2-(3-hydroxyphenyl)-3,4-dihydro-2H-1-benzopyran-4-yl]-4,12,14-trioxapentacyclo[11.7.1.0²,¹¹.0³,⁸.0¹⁵,²⁰]henicosa-2(11),3(8),9,15(20),16,18-hexaen-21-yl]oxidanesulfonic acid
5,13-bis(3-hydroxyphenyl)-18-[3,5,7-trihydroxy-2-(3-hydroxyphenyl)-3,4-dihydro-2H-1-benzopyran-4-yl]-4,12,14-trioxapentacyclo[11.7.1.0²,¹¹.0³,⁸.0¹⁵,²⁰]henicosa-2(11),3(8),9,15(20),16,18-hexaene-6,9,17,19,21-pentol = [9,17,19,21-tetrahydroxy-5,13-bis(3-hydroxyphenyl)-18-[3,5,7-trihydroxy-2-(3-hydroxyphenyl)-3,4-dihydro-2H-1-benzopyran-4-yl]-4,12,14-trioxapentacyclo[11.7.1.0²,¹¹.0³,⁸.0¹⁵,²⁰]henicosa-2(11),3(8),9,15(20),16,18-hexaen-6-yl]oxidanesulfonic acid
2-[4,6-dihydroxy-2-methoxy-3-(3-methylbut-2-en-1-yl)phenyl]-5,6-dihydroxy-2,3-dihydro-1-benzofuran-3-one = 6-({2-[4,6-dihydroxy-2-methoxy-3-(3-methylbut-2-en-1-yl)phenyl]-6-hydroxy-3-oxo-2,3-dihydro-1-benzofuran-5-yl}oxy)-3,4,5-trihydroxyoxane-2-carboxylic acid
2-[4,6-dihydroxy-2-methoxy-3-(3-methylbut-2-en-1-yl)phenyl]-5,6-dihydroxy-2,3-dihydro-1-benzofuran-3-one = 6-({2-[4,6-dihydroxy-2-methoxy-3-(3-methylbut-2-en-1-yl)phenyl]-5-hydroxy-3-oxo-2,3-dihydro-1-benzofuran-6-yl}oxy)-3,4,5-trihydroxyoxane-2-carboxylic acid
2-[4,6-dihydroxy-2-methoxy-3-(3-methylbut-2-en-1-yl)phenyl]-5,6-dihydroxy-2,3-dihydro-1-benzofuran-3-one = 6-[2-(5,6-dihydroxy-3-oxo-2,3-dihydro-1-benzofuran-2-yl)-5-hydroxy-3-methoxy-4-(3-methylbut-2-en-1-yl)phenoxy]-3,4,5-trihydroxyoxane-2-carboxylic acid
2-[4,6-dihydroxy-2-methoxy-3-(3-methylbut-2-en-1-yl)phenyl]-5,6-dihydroxy-2,3-dihydro-1-benzofuran-3-one = 6-[4-(5,6-dihydroxy-3-oxo-2,3-dihydro-1-benzofuran-2-yl)-5-hydroxy-3-methoxy-2-(3-methylbut-2-en-1-yl)phenoxy]-3,4,5-trihydroxyoxane-2-carboxylic acid
2-[4,6-dihydroxy-3-(4-hydroxy-3-methylbut-2-en-1-yl)-2-methoxyphenyl]-6-hydroxy-2,3-dihydro-1-benzofuran-3-one = 6-({2-[4,6-dihydroxy-3-(4-hydroxy-3-methylbut-2-en-1-yl)-2-methoxyphenyl]-3-oxo-2,3-dihydro-1-benzofuran-6-yl}oxy)-3,4,5-trihydroxyoxane-2-carboxylic acid
2-[4,6-dihydroxy-3-(4-hydroxy-3-methylbut-2-en-1-yl)-2-methoxyphenyl]-6-hydroxy-2,3-dihydro-1-benzofuran-3-one = 3,4,5-trihydroxy-6-[5-hydroxy-4-(4-hydroxy-3-methylbut-2-en-1-yl)-2-(6-hydroxy-3-oxo-2,3-dihydro-1-benzofuran-2-yl)-3-methoxyphenoxy]oxane-2-carboxylic acid
2-[4,6-dihydroxy-3-(4-hydroxy-3-methylbut-2-en-1-yl)-2-methoxyphenyl]-6-hydroxy-2,3-dihydro-1-benzofuran-3-one = 3,4,5-trihydroxy-6-[5-hydroxy-2-(4-hydroxy-3-methylbut-2-en-1-yl)-4-(6-hydroxy-3-oxo-2,3-dihydro-1-benzofuran-2-yl)-3-methoxyphenoxy]oxane-2-carboxylic acid
2-[4,6-dihydroxy-3-(4-hydroxy-3-methylbut-2-en-1-yl)-2-methoxyphenyl]-6-hydroxy-2,3-dihydro-1-benzofuran-3-one = ({4-[4,6-dihydroxy-3-(6-hydroxy-3-oxo-2,3-dihydro-1-benzofuran-2-yl)-2-methoxyphenyl]-2-methylbut-2-en-1-yl}oxy)sulfonic acid
2-{3-[(3,3-dimethyloxiran-2-yl)methyl]-4,6-dihydroxy-2-methoxyphenyl}-6-hydroxy-2,3-dihydro-1-benzofuran-3-one = 6-[(2-{3-[(3,3-dimethyloxiran-2-yl)methyl]-4,6-dihydroxy-2-methoxyphenyl}-3-oxo-2,3-dihydro-1-benzofuran-6-yl)oxy]-3,4,5-trihydroxyoxane-2-carboxylic acid
2-{3-[(3,3-dimethyloxiran-2-yl)methyl]-4,6-dihydroxy-2-methoxyphenyl}-6-hydroxy-2,3-dihydro-1-benzofuran-3-one = 6-{4-[(3,3-dimethyloxiran-2-yl)methyl]-5-hydroxy-2-(6-hydroxy-3-oxo-2,3-dihydro-1-benzofuran-2-yl)-3-methoxyphenoxy}-3,4,5-trihydroxyoxane-2-carboxylic acid
2-{3-[(3,3-dimethyloxiran-2-yl)methyl]-4,6-dihydroxy-2-methoxyphenyl}-6-hydroxy-2,3-dihydro-1-benzofuran-3-one = 6-{2-[(3,3-dimethyloxiran-2-yl)methyl]-5-hydroxy-4-(6-hydroxy-3-oxo-2,3-dihydro-1-benzofuran-2-yl)-3-methoxyphenoxy}-3,4,5-trihydroxyoxane-2-carboxylic acid
2-[4,6-dihydroxy-2-methoxy-3-(3-methylbut-2-en-1-yl)phenyl]-6,7-dihydroxy-2,3-dihydro-1-benzofuran-3-one = 6-({2-[4,6-dihydroxy-2-methoxy-3-(3-methylbut-2-en-1-yl)phenyl]-6-hydroxy-3-oxo-2,3-dihydro-1-benzofuran-7-yl}oxy)-3,4,5-trihydroxyoxane-2-carboxylic acid